Organism: Synechococcus sp. (strain CC9311)

Sub-pathway: malonyl-CoA from acetyl-CoA
Step 1 of 1: Acetyl-coenzyme A carboxylase carboxyl transferase subunit alpha, gene accA (sync_1988), UniProt Q0I8N1, EC 2.1.3.15
  N(6)-carboxybiotinyl-L-lysyl-[protein] + acetyl-CoA = N(6)-biotinyl-L-lysyl-[protein] + malonyl-CoA [RHEA:54728]
  Location: Cytoplasm
  Evidence for the pathway: by sequence model
Step 1 of 1: Acetyl-coenzyme A carboxylase carboxyl transferase subunit beta, gene accD (sync_1707), UniProt Q0I9G1, EC 2.1.3.15
  N(6)-carboxybiotinyl-L-lysyl-[protein] + acetyl-CoA = N(6)-biotinyl-L-lysyl-[protein] + malonyl-CoA [RHEA:54728]
  Cofactors: Zn(2+)
  Location: Cytoplasm
  Function: Component of the acetyl coenzyme A carboxylase (ACC) complex. Biotin carboxylase (BC) catalyzes the carboxylation of biotin on its carrier protein (BCCP) and then the CO(2) group is transferred by the transcarboxylase to acetyl-CoA to form malonyl-CoA.
  Evidence for the pathway: by sequence model

Pathway: malonyl-CoA biosynthesis (lipid metabolism) in Synechococcus sp. (strain CC9311).
